Naucledal
KEGG compound C22678

Properties:
  Formula: C10H12O4
  Exact mass: 196.0736
  Mol weight: 196.20

Classification:
  Dietary phytochemicals [br08012.html] > Other phytochemicals

Cross-references:
  PubChem: 497620034
